Response regulator inhibitor for tor operon (torI, b4501, UniProt Q2EES9)

Organism: Escherichia coli K-12 MG1655
General function: transcription, DNA-templated
Specific function: Transcription inhibitory protein for the torCAD operon. Also acts as an excisionase and plays an essential role in the defective prophage CPS53 excision.

Gene Ontology
Function: DNA binding; DNA excision; DNA recombination; negative regulation of DNA-templated transcription, initiation; transcription, DNA-templated